IG;OtherCD300
Organism: Homo sapiens
Source: Almen2009, classes

Members (4):
- CD300A, CD300C, CD300LF, CD300LG